Caption: Glycine betaine biosynthetic pathway (A) and schematic representation of the glycine betaine (GB) synthetic device for the production of this heterologous compatible solute in Synechocystis (B). The glycine betaine biosynthetic pathway comprises the GSMT (glycine-sarcosine-N-methyltransferase) and DMT (dimethylglycine-N-methyltransferase) from Aphanothece halophytica (heterologous), and MetX (S-adenosyl-methionine synthase) from Synechocystis (native). SAM—S-adenosyl-methionine; SAH—S-adenosyl-homocysteine. The GB device includes the promoter Ptrc.x.lacO , the ribosomal binding site (RBS) B0030, the open reading frames gsmt, dmt, and metX codon optimized for Synechocystis, and the double terminator B0015.
Paper: Heterologous Production of Glycine Betaine Using Synechocystis sp. PCC 6803-Based Chassis Lacking Native Compatible Solutes. Eunice A. Ferreira, et al. Front Bioeng Biotechnol. 2021;9:821075. PMC8777070, F5
Pathway figure: Heterologous Production of Glycine Betaine Using Synechocystis sp. PCC 6803-Based Chassis Lacking Native Compatible Solutes
